Organism: Homo sapiens
Source: DIANA-TarBase

Experimentally supported targets (40):
- BRD2 (bromodomain containing 2)
- MID1IP1 (MID1 interacting protein 1)
- KMT2A (lysine methyltransferase 2A)
- WDFY1 (WD repeat and FYVE domain containing 1)
- NAB1 (NGFI-A binding protein 1)
- RCAN1 (regulator of calcineurin 1)
- ASAP2 (ArfGAP with SH3 domain, ankyrin repeat and PH domain 2)
- RNF24 (ring finger protein 24)
- METAP1 (methionyl aminopeptidase 1)
- PALLD (palladin, cytoskeletal associated protein)
- IER3 (immediate early response 3)
- LAMB1 (laminin subunit beta 1)
- LATS2 (large tumor suppressor kinase 2)
- TNRC6B (trinucleotide repeat containing adaptor 6B)
- TKT (transketolase)
- SETD5 (SET domain containing 5)
- ASB1 (ankyrin repeat and SOCS box containing 1)
- PHF13 (PHD finger protein 13)
- UBR4 (ubiquitin protein ligase E3 component n-recognin 4)
- PTPN14 (protein tyrosine phosphatase non-receptor type 14)
- RBM15B (RNA binding motif protein 15B)
- DYRK2 (dual specificity tyrosine phosphorylation regulated kinase 2)
- PPP2R1A (protein phosphatase 2 scaffold subunit Aalpha)
- BAZ1A (bromodomain adjacent to zinc finger domain 1A)
- NAV1 (neuron navigator 1)
- DCTD (dCMP deaminase)
- SECISBP2L (SECIS binding protein 2 like)
- ASPH (aspartate beta-hydroxylase)
- SF3B1 (splicing factor 3b subunit 1)
- PTGS2 (prostaglandin-endoperoxide synthase 2)
- PAFAH1B2 (platelet activating factor acetylhydrolase 1b catalytic subunit 2)
- DCUN1D4 (defective in cullin neddylation 1 domain containing 4)
- RNF213 (ring finger protein 213)
- ZNFX1 (zinc finger NFX1-type containing 1)
- PTCD3 (pentatricopeptide repeat domain 3)
- FKBP2 (FKBP prolyl isomerase 2)
- PATL1 (PAT1 homolog 1, processing body mRNA decay factor)
- PEX6 (peroxisomal biogenesis factor 6)
- CSRP1 (cysteine and glycine rich protein 1)
- DYNC1H1 (dynein cytoplasmic 1 heavy chain 1)

microRNA: hsa-miR-512-3p
